Pathway: AMP biosynthesis via de novo pathway
Organism: Eremothecium gossypii (strain ATCC 10895 / CBS 109.51 / FGSC 9923 / NRRL Y-1056) (Yeast) (Ashbya gossypii)

Class: Purine metabolism

Sub-pathway: AMP from IMP
Step 1 of 2: Adenylosuccinate synthetase, gene ABL186W, UniProt Q75E56, EC 6.3.4.4
  IMP + L-aspartate + GTP = N(6)-(1,2-dicarboxyethyl)-AMP + GDP + phosphate + 2 H(+) [RHEA:15753]
  Cofactors: Mg(2+)
  Location: Cytoplasm
  Evidence for the pathway: by sequence model
